# DNF3, aminophospholipid-translocating P4-type ATPase DNF3 (Saccharomyces cerevisiae S288c)

Lipid-related gene in the LIPID MAPS Proteome Database (LMP007358). Gene ID 855197. UniProt Q12674.

Synonyms: -
Alternate names: aminophospholipid-translocating P4-type ATPase DNF3
EC Number: 3.6.3.1
Catalytic Activity: ATP + H(2)O + phospholipid(Side 1) = ADP + phosphate + phospholipid(Side 2).
Function: This magnesium-dependent enzyme catalyzes the hydrolysis of ATP coupled with the transport of phospholipids. {ECO:0000305}.
Similarity: Belongs to the cation transport ATPase (P-type) (TC 3.A.3) family. Type IV subfamily. {ECO:0000305}.
Subcellular Location: Membrane; Multi-pass membrane protein.
Reactome pathways: Ion channel transport; Ion transport by P-type ATPases; Transmembrane transport of small molecules
GO function: ATP binding (IEA); cation-transporting ATPase activity (IEA); magnesium ion binding (IEA); phospholipid-translocating ATPase activity (IMP)
GO process: intracellular protein transport (IGI); phospholipid translocation (IMP)
GO component: integral component of membrane (IEA); trans-Golgi network (IDA); trans-Golgi network transport vesicle (IDA)
Domains: ATPase_P-typ_transduc_dom_A; Cation_transp_P_typ_ATPase; HAD-like domain; P-type ATPase, cytoplasmic domain N; P-type ATPase, phosphorylation site; P-type ATPase, subfamily IV